Organism: Homo sapiens

Regulation collected from pathway and interaction resources:
- F8 (Coagulation factor VIII) acts on [this gene product] [CellTalkDB, Cellinker, EMBRACE, Fantom5, HPRD, Ramilowski2015, connectomeDB2020, iTALK; PMID 15946216]
- HP (Haptoglobin) acts on [this gene product] [CellTalkDB, EMBRACE, Fantom5, STRING, iTALK; PMID 32196115]
- Signalling regulators without a cited paper, each acts on [this gene product]: HPR [EMBRACE]; PRKCA, PRKCB, PRKCD, PRKCE, PRKCG [HPRD, PhosphoSite, phosphoELM]
- Phosphorylation at Ser12 by PRKCA [HPRD, PhosphoSite, phosphoELM]; PRKCB [HPRD, PhosphoSite, phosphoELM]; PRKCG [HPRD, PhosphoSite, phosphoELM]; PRKCD [HPRD, PhosphoSite, phosphoELM]; PRKCE [HPRD, PhosphoSite, phosphoELM]
- Binding partners, no direction known: CERS2 [HINT, HPRD, IntAct, Lit-BM-17, SPIKE; PMID 11543633, 21988832, 16189514]

Intercellular roles and location: cell surface, extracellular, intracellular, plasma membrane, plasma membrane transmembrane, receptor, transmembrane

Target: ASGR2
Identifier: P07307
Protein name: Asialoglycoprotein receptor 2